GP1b-IX-V activation signalling

Organism: Homo sapiens
Source: Reactome R-HSA-430116

Parent pathway: Platelet activation, signaling and aggregation

The platelet GPIb complex (GP1b-IX-V) together with GPVI are primarily responsible for regulating the initial adhesion of platelets to the damaged blood vessel and platelet activation. The importance of GPIb is demonstrated by the bleeding problems in patients with Bernard-Soulier syndrome where this receptor is either absent or defective. GP1b-IX-V binds von Willebrand Factor (vWF) to resting platelets, particularly under conditions of high shear stress. This transient interaction is the first stage of the vascular repair process. Activation of GP1b-IX-V on exposure of the fibrous matrix following atherosclerotic plaque rupture, or in occluded arteries, is a major contributory factor leading to thrombus formation leading to heart attack or stroke.
GpIb also binds thrombin (Yamamoto et al. 1986), at a site distinct from the site of vWF binding, acting as a docking site for thrombin which then activates Proteinase Activated Receptors leading to enhanced platelet activation (Dormann et al. 2000).
Evidence (PubMed): 15507277, 11001899, 17597991, 17585075, 2424116

Steps in order:

Reaction 1: vWF binds to collagen
At the beginning of this reaction, 1 molecule of 'Collagen I', and 1 molecule of 'Von Willebrand factor precursor' are present. At the end of this reaction, 1 molecule of 'Collagen IV : vWF complex' is present.
VWF(23-763) + Collagen type I fibril => Collagen type I fibril:vWF
Compartment: extracellular region
Where:
  Collagen type I fibril:vWF = complex of VWF(23-763), Collagen type I fibril
Evidence (PubMed): 3872140
Followed by: step 2

Reaction 2: GPIb-IX-V binds to vWF:Collagen complex
The initial tethering of platelets at sites of vascular injury is mediated by a receptor complex of glycoproteins 1b, IX and V (GP1b:IX:V - frequently referred to as the GPIb receptor). The GP1b component binds to von Willebrand factor (VWF) complexed with collagen exposed in vascular epithelium following injury. In conditions of high shear stress, when a blood vessel is partially blocked, VWF can bind to GP1b:V:IX in absence of collagen, a major factor in heart attack and stroke. GPIb:IX:V interaction with VWF:collagen potentiates the binding of platelet-associated integrin αIIbβ3 to VWF and fibrinogen, triggering stable platelet adhesion and generation of further signals that lead to platelet aggregation.
GPIb-IX-V [plasma membrane] + Collagen type I fibril:vWF [extracellular region] => GpIb-IX-V:Collagen type I fibril:vWF [plasma membrane]
Where:
  GPIb-IX-V = complex of 2 GPIb, GP5, 2 GP9
  GPIb = complex of 2 GP1BB, GP1BA
  GpIb-IX-V:Collagen type I fibril:vWF = complex of GPIb-IX-V, Collagen type I fibril:vWF
Evidence (PubMed): 1939645, 17624957, 15507277
Followed by: step 5, step 3, step 9

Reaction 3: GP1b signaling involves c-Src
Src and its downstream signaling molecule PLC gamma 2 are implicated in GPIb-IX-V (GPIbR) signalling. GPIbR-mediated platelet activation correlates with cytoskeletal association of Src, activation of PI3K and the appearance of multiple tyrosine-phosphorylated proteins (Jackson et al. 1994). von Willebrand Factor (vWF) and the vWF modulator botrocetin induce tyrosine phosphorylation of FceRIgamma, Syk, LAT and PLCgamma2. Src kinase inhibition markedly suppresses these events (Wu et al. 2001). Src and Lyn form a complex with FceRIgamma and Syk upon GPIbR/vWF interaction (Wu et al. 2003). FcgammaRIIa was tyrosine phosphorylated upon vWF and ristocetin-induced-platelet activation, followed by Syk and PLCgamma2 activation. A selective Src kinase inhibitor inhibited these events (Torti et al. 1994).
Though a considerable body of evidence suggests Src as a signaling molecule downstream of GPIbR the mechanism that connects Src to GPIbR is not clear. There are obvious similarities with the GPIV signal transduction pathway but also important differences: Src appears to be recruited to GPIbR upon platelet activation, while Lyn and Fyn constitutively associate with GPVI; GPVI activation induces a robust level of inositol phosphate production and PLCgamma2 activity, while GPIbRactivation PLCgamma2 activation is modest and the tyrosine phosphorylation sites of PLCgamma2 are distinct from those of GPVI stimulation (Suzuki-Inoue et al. 2004). GPVI signalling requires the FCeRIgamma chain while mouse knockouts suggest it is not required for GPIbR signalling (Kaiser-Friede et al. 2004).
Studies on GPIbalpha transgenic mice suggested that GPIbR activates AlphaIIbBeta3 Integrin through Src and PLC gamma2 activation (Kaiser-Friede et al. 2004). An alternative suggested mechansim is indirect association via 14-3-3-zeta and the p85 subunit of PI3K; the p85 subunit of PI3K constitutively associates with GPIbR so upon vWF/GPIb-IX-V interaction can bind Src via its SH3 domain (Wu et al. 2003).
Although many studies support a role for Src signaling in vWF/GPIb induced platelet activation, Src-independent platelet activation has been reported for platelets spreading on surfaces coated with echicetin, a GPIb-cross-linking component of snake venom (Navdaev & Clemetson, 2002).
SRC-1 [cytosol] + GpIb-IX-V:Collagen type I fibril:vWF [plasma membrane] => p-Y419-SRC(2-536) {O4'-phospho-L-tyrosine at 419} [cytosol]
Evidence (PubMed): 16102041, 14726383, 14656219, 12324454, 7523416, 12393736, 11389024, 10224142
Followed by: step 4

Reaction 4: c-Src binds Raf1
c-Src binds to Raf1, the interaction involves the SH2 and SH3 domains of c-Src and requires serine phosphorylation of Raf1. Coexpression of Raf1 and c-Src in Sf9 cells results in c-Src/Raf-1 complexes, tyrosine phosphorylation of Raf-1, and stimulation of Raf-1 kinase activity. Tyr-340 and Tyr-341 were found to be the major tyrosine phosphorylation sites of Raf1 when coexpressed with activated tyrosine kinases. However, the significance of tyrosine phosphorylation under physiological conditions remains unclear, as tyrosine phosphorylation of endogenous Raf-1 following activation has been disputed and may be limited to cells of hematopoietic origin.
p-Y419-SRC(2-536) {O4'-phospho-L-tyrosine at 419} + RAF1 => Active c-Src:Raf1
Compartment: cytosol
Where:
  Active c-Src:Raf1 = complex of p-Y419-SRC(2-536) {O4'-phospho-L-tyrosine at 419}, RAF1
Evidence (PubMed): 7517401, 18494562, 7692235, 9171352

Reaction 5: GP1b-IX-V binds 14-3-3-zeta
The Gp1b-IX-V complex binds to 14-3-3-zeta, a scaffolding protein. The highly conserved cytoplasmic domain of GpIb alpha binds directly to dimeric 14-3-3 zeta adapter protein. Binding also involves regions of GpV, and is enhanced by phosphorylation of GP1b at Ser-609 or Ser-166 of Gp1b alpha and beta respectively. For Gp1b beta this phosphorylation is PKA-dependent.
YWHAZ dimer [cytosol] + GpIb-IX-V:Collagen type I fibril:vWF [plasma membrane] => GPIb-IX-V:Collagen type I fibril:vWF:14-3-3-zeta [plasma membrane]
Where:
  YWHAZ dimer = complex of 2 YWHAZ
  GPIb-IX-V:Collagen type I fibril:vWF:14-3-3-zeta = complex of YWHAZ dimer, GpIb-IX-V:Collagen type I fibril:vWF
Evidence (PubMed): 17897012, 15507277, 9425086, 8034572, 10627461, 8631758
Followed by: step 7, step 8, step 6

Reaction 6: 14-3-3-zeta binds Raf1
14-3-3 family proteins can bind Raf1 and have been suggested to activate Raf1, but this has been refuted.
YWHAZ dimer + RAF1 => 14-3-3-zeta:Raf1
Compartment: cytosol
Where:
  14-3-3-zeta:Raf1 = complex of YWHAZ dimer, RAF1
Evidence (PubMed): 7760835, 7935795

Reaction 7: GPIb-IX-V binding to 14-3-3 zeta is reduced by shear stress
High shear stress, or immobilization of VWF under high shear conditions induce VWF binding to GPIb-IX-V. This activation mechanism is believed to involve shear-stress induced conformational changes in vWF.
GPIb-IX-V:Collagen type I fibril:vWF:14-3-3-zeta [plasma membrane] => YWHAZ dimer [cytosol] + GpIb-IX-V:Collagen type I fibril:vWF [plasma membrane]
Evidence (PubMed): 2010539, 10627461, 8631758

Reaction 8: GP1b-IX-V:13-3-3-zeta complexes with p85 PI3K
Resting platelets contain a heterotrimeric complex of GPIb-IX-V, 14-3-3-zeta and the p85 subunit of PI-3K. While GPIb-IX-V has no apparent binding sites for PI3K so the interaction with p85 is likely to be mediated by 14-3-3-zeta.
GPIb-IX-V:Collagen type I fibril:vWF:14-3-3-zeta [plasma membrane] + PIK3R1 [cytosol] => GPIb-IX-V:vWF:14-3-3-zeta:p85 [plasma membrane]
Where:
  GPIb-IX-V:vWF:14-3-3-zeta:p85 = complex of GPIb-IX-V:Collagen type I fibril:vWF:14-3-3-zeta, PIK3R1
Evidence (PubMed): 16102041, 10887121

Reaction 9: GP1b-IX-V binds filamin
GP1b-IX-V interacts with filamin-1; within the cytoplasmic domain of GP1b alpha amino acids 557-568 and 569-579 are critical for this association. GPIb-filamin-1 association links the receptor complex to the membrane skeleton and has been proposed to regulate the ability of GPIb-IX-V to adhere to vWf under conditions of high shear.
FLNA [cytosol] + GpIb-IX-V:Collagen type I fibril:vWF [plasma membrane] => GPIb-IX-V:vWF:filamin-A [plasma membrane]
Where:
  GPIb-IX-V:vWF:filamin-A = complex of FLNA, GpIb-IX-V:Collagen type I fibril:vWF
Evidence (PubMed): 11700320, 10037692, 3155520

Members (10): FLNA, GP1BA, GP1BB, GP5, GP9, PIK3R1, RAF1, SRC, VWF, YWHAZ